bismuth nitrate
Homo sapiens, Comparative Toxicogenomics Database, MeSH C065545

Effects on cell and tissue processes:
- [2-aminoethyl diphenylborinate affects import into cell] which results in decreased uptake of bismuth nitrate, in Kidney Tubules, Proximal, Epithelial Cells, Cell Line, Transformed (PMID 39332791)
- [[2-aminoethyl diphenylborinate affects response to bismuth] which affects import into cell] which results in decreased uptake of bismuth nitrate, in Kidney Tubules, Proximal, Epithelial Cells, Cell Line, Transformed (PMID 39332791)
- [Brefeldin A affects import into cell] which results in decreased uptake of bismuth nitrate, in Kidney Tubules, Proximal, Epithelial Cells, Cell Line, Transformed (PMID 39332791)
- [[Brefeldin A affects response to bismuth] which affects import into cell] which results in decreased uptake of bismuth nitrate, in Kidney Tubules, Proximal, Epithelial Cells, Cell Line, Transformed (PMID 39332791)
- [Chloroquine affects import into cell] which results in decreased uptake of bismuth nitrate, in Kidney Tubules, Proximal, Epithelial Cells, Cell Line, Transformed (PMID 39332791)
- [[Chloroquine affects response to bismuth] which affects import into cell] which results in decreased uptake of bismuth nitrate, in Kidney Tubules, Proximal, Epithelial Cells, Cell Line, Transformed (PMID 39332791)
- [Nocodazole affects import into cell] which results in decreased uptake of bismuth nitrate, in Kidney Tubules, Proximal, Epithelial Cells, Cell Line, Transformed (PMID 39332791)
- [[Nocodazole affects response to bismuth] which affects import into cell] which results in decreased uptake of bismuth nitrate, in Kidney Tubules, Proximal, Epithelial Cells, Cell Line, Transformed (PMID 39332791)
- [2-aminoethyl diphenylborinate affects response to bismuth] which results in decreased uptake of bismuth nitrate, in Kidney Tubules, Proximal, Epithelial Cells, Cell Line, Transformed (PMID 39332791)
- [Brefeldin A affects response to bismuth] which results in decreased uptake of bismuth nitrate, in Kidney Tubules, Proximal, Epithelial Cells, Cell Line, Transformed (PMID 39332791)
- [Chloroquine affects response to bismuth] which results in decreased uptake of bismuth nitrate, in Kidney Tubules, Proximal, Epithelial Cells, Cell Line, Transformed (PMID 39332791)
- [Nocodazole affects response to bismuth] which results in decreased uptake of bismuth nitrate, in Kidney Tubules, Proximal, Epithelial Cells, Cell Line, Transformed (PMID 39332791)
